MNXR103774: RE3020

Reaction: H(+) (MNXM1) + 12-oxo-20-dihydroxy-leukotriene B4 (MNXM33277) + O2 (MNXM735438) + NADPH (MNXM738702) = 12-Oxo-20-trihydroxy-leukotriene B4 (MNXM33279) + NADP(+) (MNXM5) + H2O (WATER)
Mass and charge balanced.

The same reaction in each source database:
- BiGG RE3020C (RE3020): H2O H2O + Nicotinamide adenine dinucleotide phosphate + 12-oxo-20-trihydroxy-leukotriene B4 = H+ + Nicotinamide adenine dinucleotide phosphate - reduced + O2 O2 + 12-oxo-20-dihydroxy-leukotriene B4
- BiGG RE3020R (RE3020): H2O H2O + Nicotinamide adenine dinucleotide phosphate + 12-oxo-20-trihydroxy-leukotriene B4 = H+ + Nicotinamide adenine dinucleotide phosphate - reduced + O2 O2 + 12-oxo-20-dihydroxy-leukotriene B4
- VMH RE3020C: O2 + h + Nicotinamide adenine dinucleotide phosphate - reduced + 12-oxo-20-dihydroxy-leukotriene B4 => Water + Nicotinamide adenine dinucleotide phosphate + 12-oxo-20-trihydroxy-leukotriene B4
- VMH RE3020R: O2 + h + Nicotinamide adenine dinucleotide phosphate - reduced + 12-oxo-20-dihydroxy-leukotriene B4 => Water + Nicotinamide adenine dinucleotide phosphate + 12-oxo-20-trihydroxy-leukotriene B4
